Neurosteroidogenesis pathway scheme
De novo Neurosteroidogenesis in Human Microglia: Involvement of the 18 kDa Translocator Protein. Lorenzo Germelli, et al. Int J Mol Sci. 2021 Mar;22(6):3115. PMC8003294, Figure 4

Neurosteroidogenesis pathway scheme. The biosynthetic pathway of neurosteroids is summarized. The enzymes that were transcriptionally expressed are in green boxes, except those at very low levels, which are in red boxes. A full arrow represents an enzymatic conversion that most probably occurred in the investigated microglial cells, whereas the dotted rows show a poorly represented one.

Text mining of the figure suggests these Homo sapiens genes: CYP11A1, CYP17A1
